Krt18: innate immunity interactions
Curated in InnateDB. Organism: Mus musculus.

- Eed physically associates with Krt18 (physical association). coimmunoprecipitation, stem cell, embryo, PMID 24457600